Receptor: ERBB3+ERBB2
Organism: Homo sapiens

Ligands in cell-cell communication lists:
NRG1 (Pro-neuregulin-1, membrane-bound isoform): listed by ICELLNET v2; Growth factor: Neuregulin; PMID 10214951, 7514177